3-((4,6-diphenoxy-1,3,5-triazin-2-yl)amino)benzoic acid
Danio rerio, Comparative Toxicogenomics Database, MeSH C529372

3-((4,6-diphenoxy-1,3,5-triazin-2-yl)amino)benzoic acid results in increased expression of protein:
- cyp26a1 (PMID 18398471)
